tartrolon D
Homo sapiens, Comparative Toxicogenomics Database, MeSH C546306

Tartrolon D affects the localization of protein:
- HMGB1, PDIA3 (PMID 39097071)

Tartrolon D results in increased phosphorylation of protein:
- EIF2S1 (PMID 39097071)

Tartrolon D results in increased expression of protein:
- H2AX (PMID 39097071)

Tartrolon D results in increased lipidation of protein:
- MAP1LC3B (PMID 39097071)

Effects on cell and tissue processes:
- tartrolon D results in decreased cellular metabolic process, in HCT116 Cells (PMID 39097071)
- tartrolon D results in decreased cellular metabolic process, in Melanocytes, Cell Line, Tumor (PMID 39097071)
- tartrolon D results in decreased cellular metabolic process, in MCF-7 Cells (PMID 39097071)
- tartrolon D results in decreased cellular metabolic process, in Kidney, Cell Line, Transformed (PMID 39097071)
- tartrolon D affects regulation of cell size, in Melanocytes, Cell Line, Tumor (PMID 39097071)
